Organism: Escherichia coli K-12 MG1655
EC: 3.4.24.-
General function: positive regulation of transcription, DNA-templated
Specific function: A site-2 regulated intramembrane protease (S2P) that cleaves the peptide bond between 'Ala-108' and 'Cys-109' in the transmembrane region of RseA. Part of a regulated intramembrane proteolysis (RIP) cascade. Acts on DegS-cleaved RseA to release the cytoplasmic domain of RseA, residue "Val-148" of RseA may be required for this. This provides the cell with sigma-E (RpoE) activity through the proteolysis of RseA. Can also cleave sequences in transmembrane regions of other proteins (such as LacY) as well as liberated signal peptides of beta-lactamase, OmpF, LivK, SecM, PhoA, LivJ, OmpC, Lpp and TorA, probably within the membrane.

Gene Ontology:
Function: anti-sigma factor antagonist activity; antisigma factor binding; integral component of plasma membrane; metal ion binding; metalloendopeptidase activity; positive regulation of transcription, DNA-templated

Protein: Regulator of sigma-E protease RseP (rseP, b0176, UniProt P0AEH1)